Organism: Homo sapiens

Subunits:
Set1/Ash2 histone methyltransferase complex subunit ASH2 (ASH2L, UniProt Q9UBL3). Component of the Set1/Ash2 histone methyltransferase (HMT) complex, a complex that specifically methylates 'Lys-4' of histone H3, but not if the neighboring 'Lys-9' residue is already methylated. As part of the MLL1/MLL complex it is involved in methylation and dimethylation at 'Lys-4' of histone H3. May function as a transcriptional regulator. May play a role in hematopoiesis.
Cyclin-Y (CCNY, UniProt Q8ND76). Positive regulatory subunit of the cyclin-dependent kinases CDK14/PFTK1 and CDK16. Acts as a cell-cycle regulator of Wnt signaling pathway during G2/M phase by recruiting CDK14/PFTK1 to the plasma membrane and promoting phosphorylation of LRP6, leading to the activation of the Wnt signaling pathway. Recruits CDK16 to the plasma membrane. Isoform 3 might play a role in the activation of MYC-mediated transcription.
Retinoblastoma-binding protein 5 (RBBP5, UniProt Q15291). In embryonic stem (ES) cells, plays a crucial role in the differentiation potential, particularly along the neural lineage, regulating gene induction and H3 'Lys-4' methylation at key developmental loci, including that mediated by retinoic acid (By similarity). As part of the MLL1/MLL complex, involved in mono-, di- and trimethylation at 'Lys-4' of histone H3. Histone H3 'Lys-4' methylation represents a specific tag for epigenetic transcriptional activation.
Histone-lysine N-methyltransferase SETD1A (SETD1A, UniProt O15047), EC 2.1.1.43. Histone methyltransferase that specifically methylates 'Lys-4' of histone H3, when part of the SET1 histone methyltransferase (HMT) complex, but not if the neighboring 'Lys-9' residue is already methylated. H3 'Lys-4' methylation represents a specific tag for epigenetic transcriptional activation. The non-overalpping localization with SETD1B suggests that SETD1A and SETD1B make non-redundant contributions to the epigenetic control of chromatin structure and gene expression.
WD repeat-containing protein 5 (WDR5, UniProt P61964). Contributes to histone modification. May position the N-terminus of histone H3 for efficient trimethylation at 'Lys-4'. As part of the MLL1/MLL complex it is involved in methylation and dimethylation at 'Lys-4' of histone H3. H3 'Lys-4' methylation represents a specific tag for epigenetic transcriptional activation. As part of the NSL complex it may be involved in acetylation of nucleosomal histone H4 on several lysine residues. May regulate osteoblasts differentiation.
WD repeat-containing protein 82 (WDR82, UniProt Q6UXN9). Regulatory component of the SET1 complex implicated in the tethering of this complex to transcriptional start sites of active genes. Facilitates histone H3 'Lys-4' methylation via recruitment of the SETD1A or SETD1B to the 'Ser-5' phosphorylated C-terminal domain (CTD) of RNA polymerase II large subunit (POLR2A). Component of PTW/PP1 phosphatase complex, which plays a role in the control of chromatin structure and cell cycle progression during the transition from mitosis into interphase.

Enzyme or complex: Set1A complex